MNXR139281: 4-carboxy-2-oxo-3-hexenedioate delta2,delta4-2-oxo,delta3-isomerase

Reaction: 4-carboxy-2-hydroxy-cis,cis-muconate (MNXM1054) = (3Z)-2-oxo-4-carboxy-3-hexenedioate (MNXM722850)
Mass and charge balanced.
EC numbers: 5.3.3.10 (5-carboxymethyl-2-hydroxymuconate Delta-isomerase)

The same reaction in each source database:
- KEGG R04482 (4-carboxy-2-oxo-3-hexenedioate delta2,delta4-2-oxo,delta3-isomerase): 4-Carboxy-2-oxo-3-hexenedioate <=> (1E,3E)-4-Hydroxybuta-1,3-diene-1,2,4-tricarboxylate
- ModelSEED rxn39466 (4-Carboxy-2-oxo-3-hexenedioate delta2,delta4-2-oxo,delta3-isomerase): 4-Carboxy-2-oxo-3-hexenedioate = 4-Carboxy-2-hydroxy-cis,cis-muconate
